MNXR121845: 3-methyl-2-oxo-1,2-dihydroquinoline dioxygenase

Reaction: NADH (MNXM10) + H(+) (MNXM1) + 3-methylquinolin-2(1H)-one (MNXM5528) + O2 (MNXM735438) = 5,6-dihydroxy-3-methyl-5,6-dihydroquinolin-2(1H)-one (MNXM3501) + NAD(+) (MNXM8)
Mass and charge balanced.
Compounds:
- NADH (MNXM10; chebi:57945), C21H27N7O14P2, charge -2, SMILES NC(=O)C1=CN([C@@H]2O[C@H](COP(=O)([O-])OP(=O)([O-])OC[C@H]3O[C@@H](N4C=NC5=C4N=CN=C5N)[C@H](O)[C@@H]3O)[C@@H](O)[C@H]2O)C=CC1
- H(+) (MNXM1; mnx:PROTON), H, charge 1, SMILES [H+]
- 3-methylquinolin-2(1H)-one (MNXM5528; chebi:20114), C10H9NO, charge 0, SMILES CC1=CC2=CC=CC=C2NC1=O
- O2 (MNXM735438; chebi:15379), O2, charge 0, SMILES O=O
- 5,6-dihydroxy-3-methyl-5,6-dihydroquinolin-2(1H)-one (MNXM3501; chebi:17143), C10H11NO3, charge 0, SMILES CC1=CC2=C(C=CC(O)C2O)NC1=O
- NAD(+) (MNXM8; chebi:57540), C21H26N7O14P2, charge -1, SMILES NC(=O)C1=CC=C[N+]([C@@H]2O[C@H](COP(=O)([O-])OP(=O)([O-])OC[C@H]3O[C@@H](N4C=NC5=C4N=CN=C5N)[C@H](O)[C@@H]3O)[C@@H](O)[C@H]2O)=C1
EC numbers: 1.14.12.16 (2-hydroxyquinoline 5,6-dioxygenase)

The same reaction in each source database:
- MetaCyc RXN-642 (3-methyl-2-oxo-1,2-dihydroquinoline dioxygenase): H+ + 3-methyl-2-oxo-1,2-dihydroquinoline + dioxygen + NADH => 5,6-dihydrodiol-3-methyl-2-oxo-1,2-dihydroquinoline + NAD+
- ModelSEED rxn24155 (3-methyl-2-oxo-1,2-dihydroquinoline dioxygenase; RXN-642.c): NADH + O2 + H+ + 3-Methyl-quinolin-2-ol = NAD + 5,6-Dihydroxy-3-methyl-2-oxo-1,2,5,6-tetrahydroquinoline
